# Gemcitabine Drug Metabolism Action Pathway (PW144566)

Organism: Homo sapiens
Category: Drug Action

## Compounds and other labels in the diagram
Gemcitabine